EC 2.6.1.67: 2-aminohexanoate transaminase

Other names: 2-aminohexanoate aminotransferase; norleucine aminotransferase; norleucine transaminase
Class: Transferases (EC 2.-.-.-) > Transferring nitrogenous groups (EC 2.6.-.-) > Transaminases (EC 2.6.1.-)
Reaction catalysed:
- L-2-aminohexanoate + 2-oxoglutarate = 2-oxohexanoate + L-glutamate
Rhea reactions: L-2-aminohexanoate + 2-oxoglutarate = 2-oxohexanoate + L-glutamate (RHEA:23600)
Comments:
- Also acts on L-leucine and, more slowly, on L-isoleucine, L-2-aminopentanoate and L-aspartate.
